Reduction, 17beta-estradiol synthesis by the undifferentiated gonad
Key event 1789, AOP-Wiki

Level of organisation: Cellular
Cell type: primordial germ cell
Organ: gonad
Component: process estrogen biosynthetic process (GO:0006703), object 17beta-estradiol (CHEBI:16469), action decreased
Upstream events: Inhibition, Aromatase
Downstream events: Increased, Differentiation to Testis
Taxa (evidence): Vertebrates (moderate)
Life stages: Development (moderate)
Sex: Unspecific (low)

Part of:
- Aromatase inhibition leads to male-biased sex ratio via impacts on gonad differentiation (AOP 346, as key event)

How it works:
Estrogens are essential for normal ovarian differentiation, growth and maintenance. When estrogens bind to estrogen receptors (ER), these then regulate the transcription of downstream estrogen-responsive genes necessary for proper gonad development (Guiguen et al. 2010; Gorelick et al. 2011). Among the different forms of estrogens, 17β-estradiol (E2) is considered the most fundamental in gonad differentiation in most vertebrates, as it is responsible for inducing and maintaining ovarian development (Bondesson et al. 2015; Li et al. 2019). Consequently, disruption of the E2 synthesis by the undifferentiated gonad has been linked to altered gonad differentiation and development in many vertebrates.

How it is measured or detected:
Estrogen concentrations can be measured via radioimmunoassay (e.g., US EPA 2002) or by analytical methods such as LC/MS/MS (e.g., Gravitte et al. 2021; Jalabert et al. 2021; Nouri et al. 2020). Measurement in the undifferentiated gonad would generally require extraction of tissue homogenates. This tissue mass can be very limited during primordial stages.

Taxonomic applicability:
Taxonomic applicability: Most of the key enzymes involved in the process of E2 biosynthesis are well conserved among vertebrates (Callard et al. 2001; Thornton et al. 2001; Eick et al. 2011; Coumailleau et al. 2015). Estrogens play a key role in embryonic development particularly during gonadogenesis for most vertebrates (Coumailleauet al., 2015; Callard et al., 2015). Therefore, it is possible that this key event is applicable to most vertebrate taxa. In contrast, this key event is not applicable to organisms that lack the necessary enzymes for estrogen synthesis such as invertebrates and plants (Jones et al. 2017).
Life stage applicability: Endogenous steroid biosynthesis generally begins shortly after birth or hatch.
Sex applicability: This key event applies to the undifferentiated gonad. Therefore, sex is non-specific.

References:
Bondesson, M., Hao, R., Lin, C. Y., Williams, C., & Gustafsson, J. Å. (2015). Estrogen receptor signaling during vertebrate development. Biochimica et biophysica acta, 1849(2), 142–151.
Callard, G. V., Tarrant, A. M., Novillo, A., Yacci, P., Ciaccia, L., Vajda, S., Chuang, G. Y., Kozakov, D., Greytak, S. R., Sawyer, S., Hoover, C., & Cotter, K. A. (2011). Evolutionary origins of the estrogen signaling system: insights from amphioxus. The Journal of steroid biochemistry and molecular biology, 127(3-5), 176–188.
Cheshenko, K., Pakdel, F., Segner, H., Kah, O., & Eggen, R. I. (2008). Interference of endocrine disrupting chemicals with aromatase CYP19 expression or activity, and consequences for reproduction of teleost fish. General and comparative endocrinology, 155(1), 31–62.
Coumailleau, P., Pellegrini, E., Adrio, F., Diotel, N., Cano-Nicolau, J., Nasri, A., Vaillant, C., & Kah, O. (2015). Aromatase, estrogen receptors and brain development in fish and amphibians. Biochimica et biophysica acta, 1849(2), 152–162.
Eick, G. N., & Thornton, J. W. (2011). Evolution of steroid receptors from an estrogen-sensitive ancestral receptor. Molecular and cellular endocrinology, 334(1-2), 31–38.
Gorelick, D. A., & Halpern, M. E. (2011). Visualization of estrogen receptor transcriptional activation in zebrafish. Endocrinology, 152(7), 2690–2703. https://doi.org/10.1210/en.2010-1257
Gravitte A, Archibald T, Cobble A, Kennard B, Brown S. Liquid chromatography-mass spectrometry applications for quantification of endogenous sex hormones. Biomed Chromatogr. 2021 Jan;35(1):e5036. doi: 10.1002/bmc.5036.
Guiguen, Y., Fostier, A., Piferrer, F., & Chang, C. F. (2010). Ovarian aromatase and estrogens: a pivotal role for gonadal sex differentiation and sex change in fish. General and comparative endocrinology, 165(3), 352–366.
Jalabert C, Ma C, Soma KK. Profiling of systemic and brain steroids in male songbirds: Seasonal changes in neurosteroids. J Neuroendocrinol. 2021 Jan;33(1):e12922. doi: 10.1111/jne.12922.
Jones, B. L., Walker, C., Azizi, B., Tolbert, L., Williams, L. D., & Snell, T. W. (2017). Conservation of estrogen receptor function in invertebrate reproduction. BMC evolutionary biology, 17(1), 65.
Li, M., Sun, L., & Wang, D. (2019). Roles of estrogens in fish sexual plasticity and sex differentiation. General and comparative endocrinology, 277, 9–16. https://doi.org/10.1016/j.ygcen.2018.11.015
Nouri MZ, Kroll KJ, Webb M, Denslow ND. Quantification of steroid hormones in low volume plasma and tissue homogenates of fish using LC-MS/MS. Gen Comp Endocrinol. 2020 Sep 15;296:113543. doi: 10.1016/j.ygcen.2020.113543.
Ruksana, S., Pandit, N. P., & Nakamura, M. (2010). Efficacy of exemestane, a new generation of aromatase inhibitor, on sex differentiation in a gonochoristic fish. Comparative biochemistry and physiology. Toxicology & pharmacology : CBP, 152(1), 69–74.
Schroeder, A. L., Ankley, G. T., Habib, T., Garcia-Reyero, N., Escalon, B. L., Jensen, K. M., Kahl, M. D., Durhan, E. J., Makynen, E. A., Cavallin, J. E., Martinovic-Weigelt, D., Perkins, E. J., & Villeneuve, D. L. (2017). Rapid effects of the aromatase inhibitor fadrozole on steroid production and gene expression in the ovary of female fathead minnows (Pimephales promelas). General and comparative endocrinology, 252, 79–87.
Thornton J. W. (2001). Evolution of vertebrate steroid receptors from an ancestral estrogen receptor by ligand exploitation and serial genome expansions. Proceedings of the National Academy of Sciences of the United States of America, 98(10), 5671–5676.
US EPA. 2002. A Short-term test method for assessing the reproductive toxicity of endocrine-disrupting chemicals using the Fathead Minnow (Pimephales promelas). EPA/600/R-01/067. Appendix C.
Warner, D. A., Addis, E., Du, W. G., Wibbels, T., & Janzen, F. J. (2014). Exogenous application of estradiol to eggs unexpectedly induces male development in two turtle species with temperature-dependent sex determination. General and comparative endocrinology, 206, 16–23.
Yin, Y., Tang, H., Liu, Y., Chen, Y., Li, G., Liu, X., & Lin, H. (2017). Targeted Disruption of Aromatase Reveals Dual Functions of cyp19a1a During Sex Differentiation in Zebrafish. Endocrinology, 158(9), 3030–3041.